Compound: Dapsone
KEGG compound C07666
Also called: 4,4'-Sulfonylbisbenzenamine; Diaphenylsulfone

[Properties]
- Formula: C12H12N2O2S
- Exact mass: 248.0619
- Mol weight: 248.30

[Classification]
- Prodrugs [br08324.html]

[Comment]
- Same as: D00592

[Cross-references]
- CAS: 80-08-0
- PubChem: 9868
- ChEBI: 4325
- J-GLOBAL: J4.247A
